Starch biosynthesis in Fagopyrum esculentum (Common buckwheat) (Polygonum fagopyrum)

Class: Glycan biosynthesis

Member: Granule-bound starch synthase 1, chloroplastic/amyloplastic, UniProt P84633, EC 2.4.1.242
  an NDP-alpha-D-glucose + [(1->4)-alpha-D-glucosyl](n) = [(1->4)-alpha-D-glucosyl](n+1) + a ribonucleoside 5'-diphosphate + H(+) [RHEA:15873]
  Location: Plastid, chloroplast. Plastid, amyloplast
